Network diagram of phenylpropanoid biosynthesis and metabolic pathway regulation
Integrated Transcriptomics and Metabolomics Analysis Reveals Convergent and Divergent Key Molecular Networks of Dominant Genic Male Sterility and Cytoplasmic Male Sterility in Cabbage. Nan Zhang, et al. Int J Mol Sci. 2025 Feb;26(3). PMC11818720, F7

Network diagram of phenylpropanoid biosynthesis and metabolic pathway regulation. Pink boxes indicate differential metabolites, yellow boxes indicate metabolic pathways, and blue text indicates key enzymes in the pathway. PAL: cinnamic acid 4-hydroxylase; C4H: cinnamic acid 4-hydroxylase; 4CL: 4-coumarate-CoA ligase; CHS: chalcone synthase; COMT: caffeic acid O-methyltransferase; C3H: coumaric acid 3-hydroxylase
